Reaction: O2 + D-Allose <-> H2O2 + 2-Dehydro-D-allose (SABIO-RK)

Phlebiopsis gigantea: pyranose oxidase (EC 1.1.3.10), p2ox (Q6UG02). Source: Engineering of pyranose 2-oxidase from Peniophora gigantea towards improved thermostability and catalytic efficiency (PMID 15660220).
  - O2 + D-Allose => 2-Dehydro-D-allose + H2O2; tissue mycelium; pH 6.5, 30 °C; Vmax 6.167e-05 mol s^-1 g^-1, kcat/Km(D-Allose) 292 M^-1 s^-1, Km(D-Allose) 0.0557 M
  - O2 + D-Allose => H2O2 + 2-Dehydro-D-allose; tissue mycelium
  - D-Allose + O2 => H2O2 + 2-Dehydro-D-allose; tissue mycelium
  - O2 + D-Allose => 2-Dehydro-D-allose + H2O2; tissue mycelium
Trametes ochracea: pyranose oxidase (EC 1.1.3.10), p2o (Q7ZA32). Source: Purification and characterization of pyranose oxidase from the white rot fungus Trametes multicolor (PMID 11472941).
  - O2 + D-Allose => H2O2 + 2-Dehydro-D-allose; tissue mycelium; rate law Michaelis-Menten; recombinant; pH 6.5, 30 °C; kcat/Km(D-Allose) 570 M^-1 s^-1, Km(D-Allose) 0.036 M, kcat 20 s^-1, Vmax 7.5e-05 mol s^-1 g^-1